A mathematical model

Component V1
  values: V1 = -50 millivolt
  d(V1)/dtime = (-(i_NaP + i_K + i_L1 + i_synE1 + i_synI1)) / C
Component V2
  values: V2 = -50 millivolt
  d(V2)/dtime = (-(i_AD2 + i_L2 + i_synE2 + i_synI2)) / C
Component V3
  values: V3 = -50 millivolt
  d(V3)/dtime = (-(i_AD3 + i_L3 + i_synE3 + i_synI3)) / C
Component V4
  values: V4 = -50 millivolt
  d(V4)/dtime = (-(i_AD4 + i_L4 + i_synE4 + i_synI4)) / C
Component i_NaP
  i_NaP = g_NaP * m * h * 1 / 1000 * (V1 - E_Na)
Component i_NaP_m_gate
  m = 1 / (1 + exp((-(V1 + 40)) / 6))
Component i_NaP_h_gate
  values: h = 0.92, tau_h_max = 6000 millisecond
  d(h)/dtime = (h_infinity - h) / tau_h
  h_infinity = 1 / (1 + exp((V1 + 48) / 6))
  tau_h = tau_h_max / cosh((V1 + 48) / 12)
Component i_K
  i_K = g_K * m^4 * 1 / 1000 * (V1 - E_K)
Component i_K_m_gate
  m = 1 / (1 + exp((-(V1 + 29)) / 4))
Component i_AD2
  i_AD2 = g_AD * m * 1 / 1000 * (V2 - E_K)
Component i_AD2_m_gate
  values: m = 0.92, k_AD2 = 0.9, tau_AD2 = 2000 millisecond
  d(m)/dtime = (k_AD2 * f2_V2 - m) / tau_AD2
Component i_AD3
  i_AD3 = g_AD * m * 1 / 1000 * (V3 - E_K)
Component i_AD3_m_gate
  values: m = 0.92, k_AD3 = 1.3, tau_AD3 = 2000 millisecond
  d(m)/dtime = (k_AD3 * f3_V3 - m) / tau_AD3
Component i_AD4
  i_AD4 = g_AD * m * 1 / 1000 * (V4 - E_K)
Component i_AD4_m_gate
  values: m = 0.92, k_AD4 = 0.9, tau_AD4 = 1000 millisecond
  d(m)/dtime = (k_AD4 * f4_V4 - m) / tau_AD4
Component i_L1
  i_L1 = g_L * 1 / 1000 * (V1 - E_L)
Component i_L2
  i_L2 = g_L * 1 / 1000 * (V2 - E_L)
Component i_L3
  i_L3 = g_L * 1 / 1000 * (V3 - E_L)
Component i_L4
  i_L4 = g_L * 1 / 1000 * (V4 - E_L)
Component i_synE1
  values: c11 = 0.115, c21 = 0.07, c31 = 0.025
  i_synE1 = g_synE * 1 / 1000 * (V1 - E_synE) * (c11 * d1 + c21 * d2 + c31 * d3)
Component i_synE2
  values: c12 = 0.3, c22 = 0.3, c32 = 0, a12 = 0.4
  i_synE2 = g_synE * 1 / 1000 * (V2 - E_synE) * (a12 * f1_V1 + c12 * d1 + c22 * d2 + c32 * d3)
Component i_synE3
  values: c13 = 0.63, c23 = 0, c33 = 0
  i_synE3 = g_synE * 1 / 1000 * (V3 - E_synE) * (c13 * d1 + c23 * d2 + c33 * d3)
Component i_synE4
  values: c14 = 0.33, c24 = 0.4, c34 = 0
  i_synE4 = g_synE * 1 / 1000 * (V4 - E_synE) * (c14 * d1 + c24 * d2 + c34 * d3)
Component i_synI1
  values: b21 = 0, b31 = 0.3, b41 = 0.2
  i_synI1 = g_synI * 1 / 1000 * (V1 - E_synI) * (b21 * f2_V2 + b31 * f3_V3 + b41 * f4_V4)
Component i_synI2
  values: b32 = 0.05, b42 = 0.35
  i_synI2 = g_synI * 1 / 1000 * (V2 - E_synI) * (b32 * f3_V3 + b42 * f4_V4)
Component i_synI3
  values: b23 = 0.25, b43 = 0.1
  i_synI3 = g_synI * 1 / 1000 * (V3 - E_synI) * (b23 * f2_V2 + b43 * f4_V4)
Component i_synI4
  values: b24 = 0.35, b34 = 0.35
  i_synI4 = g_synI * 1 / 1000 * (V4 - E_synI) * (b24 * f2_V2 + b34 * f3_V3)
Component model_parameters
  values: C = 0.02 nanoF, E_Na = 50 millivolt, E_K = -85 millivolt, E_L = -60 millivolt, E_synE = 0 millivolt, E_synI = -75 millivolt, g_NaP = 5 nanoS, g_K = 5 nanoS, g_AD = 10 nanoS, g_L = 2.8 nanoS, g_synE = 10 nanoS, g_synI = 60 nanoS, d1 = 1, d2 = 1, d3 = 1, V_half = 30 millivolt, k_V1 = 8 millivolt, k_V2 = 4 millivolt, k_V3 = 4 millivolt, k_V4 = 4 millivolt
  f1_V1 = 1 / (1 + exp((-(V1 - V_half)) / k_V1))
  f2_V2 = 1 / (1 + exp((-(V2 - V_half)) / k_V2))
  f3_V3 = 1 / (1 + exp((-(V3 - V_half)) / k_V3))
  f4_V4 = 1 / (1 + exp((-(V4 - V_half)) / k_V4))

This is Multiple rhythmic states in a model of the respiratory central pattern generator (CellML model, repository ModelEngineering/ExplorerSB).

Publication: PMID 19193773

This CellML model runs in both OpenCell and COR however it is not yet recreating the published results. The units have been checked and they are consistent.
Abstract: The three-phase respiratory pattern observed during normal breathing changes with alterations in metabolic or physiological conditions. A recent study using in situ perfused rat brain preparations demonstrated a reorganization of the respiratory pattern with sequential reduction of the brain stem respiratory network. Specifically, with removal of the pons, the normal three-phase pattern transformed to a two-phase inspiratory-expiratory pattern and, with more caudal transections, to one-phase, intrinsically generated inspiratory oscillations. A minimal neural network proposed to reproduce these transformations includes 1) a ringlike mutually inhibitory network composed of the postinspiratory, augmenting expiratory, and early-inspiratory neurons and 2) an excitatory preinspiratory neuron, with persistent sodium current (I(NaP))-dependent intrinsic bursting properties, that dynamically participates in the expiratory-inspiratory phase transition and inspiratory phase generation. We used activity-based single-neuron models and applied numerical simulations, bifurcation methods, and fast-slow decomposition to describe the behavior of this network in the functional states corresponding to the three-, two-, and one-phase oscillatory regimes, as well as to analyze the transitions between states and between respiratory phases within each state. We demonstrate that, although I(NaP) is not necessary for the generation of three- and two-phase oscillations, it contributes to control of the oscillation period in each state. We also show that the transitions between states can be produced by progressive changes of drives to particular neurons and proceed through intermediate regimes, featuring high-amplitude late-expiratory and biphasic-expiratory activities or ectopic burst generation. Our results provide important insights for understanding the state-dependent mechanisms for respiratory rhythm generation and control.
The original paper reference is cited below:
Multiple rhythmic states in a model of the respiratory central pattern generator, Rubin JE, Shevtsova NA, Ermentrout GB, Smith JC, Rybak IA, 2009, Journal of Neurophysiology, 101, 2146-1265. PubMed ID: 19193773.